iECDH10B_1368: Citric Acid Cycle
Organism: Escherichia coli str. K-12 substr. DH10B
14 reactions and 21 genes.

reaction | equation | compartment | EC | gene rule | PMID
FUM: Fumarase | Fumarate + H2O <=> L-Malate | cytosol | 4.2.1.2 | fumA [ECDH10B_1745] or fumC [ECDH10B_1744] | -
MDH: Malate dehydrogenase | L-Malate + NAD+ <=> H+ + NADH + Oxaloacetate | cytosol | 1.1.1.37, 1.1.1.299 | mdh [ECDH10B_3413] | -
CS: Citrate synthase | Acetyl-CoA + H2O + Oxaloacetate => Citrate + CoA + H+ | cytosol | 2.3.3.16, 2.3.3.1, 2.3.3.3 | gltA [ECDH10B_0787] | -
ACONTa: Aconitase (half-reaction A, Citrate hydro-lyase) | Citrate <=> Cis-Aconitate + H2O | cytosol | 4.2.1.3 | acnB [ECDH10B_0098] or acnA [ECDH10B_1393] | -
ACONTb: Aconitase (half-reaction B, Isocitrate hydro-lyase) | Cis-Aconitate + H2O <=> Isocitrate | cytosol | 4.2.1.3 | acnB [ECDH10B_0098] or acnA [ECDH10B_1393] | -
ICDHyr: Isocitrate dehydrogenase (NADP) | Isocitrate + NADP+ <=> 2-Oxoglutarate + CO2 + NADPH | cytosol | 1.1.1.42 | icd [ECDH10B_1208] | -
AKGDH: 2-Oxogluterate dehydrogenase | 2-Oxoglutarate + CoA + NAD+ => CO2 + NADH + Succinyl-CoA | cytosol | 1.2.1.52, 2.3.1.61, 1.8.1.4, 1.2.4.2 | lpd [ECDH10B_0096] and sucA [ECDH10B_0792] and sucB [ECDH10B_0793] | -
SUCOAS: Succinyl-CoA synthetase (ADP-forming) | ATP + CoA + Succinate <=> ADP + Phosphate + Succinyl-CoA | cytosol | 6.2.1.5 | sucC [ECDH10B_0794] and sucD [ECDH10B_0795] | -
CITL: Citrate lyase | Citrate => Acetate + Oxaloacetate | cytosol | 4.1.3.6 | (citF [ECDH10B_0575] and citE [ECDH10B_0576] and citD [ECDH10B_0577]) and citX [ECDH10B_0574] | -
MOX: Malate oxidase | L-Malate + O2 <=> Hydrogen peroxide + Oxaloacetate | cytosol | 1.1.5.4 | - | -
MDH2: Malate dehydrogenase (ubiquinone 8 as acceptor) | L-Malate + Ubiquinone-8 => Oxaloacetate + Ubiquinol-8 | cytosol | - | mqo [ECDH10B_2367] | -
MDH3: Malate dehydrogenase (menaquinone 8 as acceptor) | L-Malate + Menaquinone 8 => Menaquinol 8 + Oxaloacetate | cytosol | - | mqo [ECDH10B_2367] | -
FRD2: Fumarate reductase | Fumarate + Menaquinol 8 => Menaquinone 8 + Succinate | cytosol | - | frdD [ECDH10B_4346] and frdC [ECDH10B_4347] and frdB and frdA [ECDH10B_4349] | -
FRD3: Fumarate reductase | 2-Demethylmenaquinol 8 + Fumarate => 2-Demethylmenaquinone 8 + Succinate | cytosol | 1.3.99.1 | frdD [ECDH10B_4346] and frdC [ECDH10B_4347] and frdB and frdA [ECDH10B_4349] | -

Genes: acnB, acnA, lpd, sucA, sucB, citF, citE, citD, citX, gltA, fumA, fumC, icd, frdD, frdC, frdB, frdA, mdh, mqo, sucC, sucD